JAMET_CWGS_5-11-DAY-HYPOCOTYL_DN
Arabidopsis thaliana, PlantGSEA

Down- regulated Cell Wall Genes (CWGs) with detecTable levels of transcripts in 5- and 11-day-old hypocotyls (File 1 PubmedID:19878582)

Collection: Literature

Genes (314):
GAUT11, CSLA02, PRP4, AT3G17070, AT3G28550, AT2G18980, AT4G38040, PGSIP1, IGMT5, AT5G56590, XTH4, EXPA11, UGD3, AT1G05170, AT5G11610, AT3G15800, AIR3, AT4G19730, AT1G74680, AT4G23820, LAC7, AT3G14067, GH9B8, GAE6, AT5G41870,
AT1G64760, GATL5, AT2G24800, EXGT-A3, GSL10, XTH15, AT4G17180, AT3G54580, CSLA07, PAL3, AT4G30170, XTH30, SBT1.3, PME3, CCR1, AT3G14240, ATPMEPCRB, AT1G23720, PGSIP5, CSLC12, PGSIP2, UXS4, BGAL10, AT3G21770, EXPA15,
GH9B7, AT3G06770, AT4G29360, CYP84A4, AT1G05310, 4CL5, GolS7, AT2G26600, FLA7, CESA1, MUR4, EXLA3, AT1G09910, AT3G42950, AT2G29040, AT3G61810, AXS2, PME2, AT1G19170, COBL11, AT1G32930, AT4G33870, AGP18, AT2G26440, AT1G68470,
AT1G34270, AT1G21480, NRS/ER, AT5G19880, CESA2, ARA12, GAUT1, FLA18, AT2G32430, GALT1, OPCL1, AT5G04310, AT3G16850, BGAL5, AT5G64790, GH9C2, AT5G49215, AT5G20870, SLP2, GT18, GATL10, CCR2, RHD1, PME61, GAUT4,
EXLA2, AT1G30600, AT4G13710, EXPA9, AT5G16890, AT3G47670, AT1G04680, F8H, AT1G67410, sks5, AT5G58480, AT2G22900, XTH7, ATPMEPCRD, ARAD1, AT5G58490, AT3G09410, AT3G09540, CYP98A3, RRA2, AT5G42720, AT5G45650, LAC11, FLA1, AT2G26100,
AT3G55430, CESA5, ARPN, GER2, AT3G07010, AT5G09760, CAD3, AT2G46930, PMEPCRF, AT3G06440, GATL7, CSLD1, UGD1, AT5G17820, AT2G01630, EXPA14, AT4G23500, GSL03, GAUT14, SLP3, AT5G18220, AT2G37130, PRP2, GAE1, SKU5,
AT1G53290, BGAL4, AT3G01190, 4CL3, AT5G14650, AT5G05250, AT3G12880, AT3G62060, GH9B13, FLA12, ATCAD4, XGD1, AGP30, AT3G24670, SBT4.12, sks9, sks3, GSL12, FLA11, XT2, AT3G62110, AT3G57630, 4CL2, AT4G31140, SKS6,
CEL3, AT5G20740, UXS5, COBL8, AT4G18340, XTH16, GAUT10, AT3G04010, PME1, AT1G14590, AT1G71695, AT2G02400, AT2G19440, BGAL2, UCC1, AT5G63180, XTH31, AT2G43870, COBL7, AT3G49220, AT2G05920, IRX12, BGAL1, PRXR1, AT5G44820,
CESA4, AT3G10720, GMD1, FLA8, GH9B1, AT4G33930, IRX3, XTH5, UDG4, CAD9, MUR3, AT1G20480, ATCSLA09, AT1G67750, sks4, AT1G30080, AT1G70500, GAUT9, LAC1, RRA3, AT5G40150, FLA13, AT1G66250, AT3G61490, CSLC04,
AT1G26250, XXT5, GAE2, AT5G19670, FLA5, PMEI5, LGT9, CALS1, LAC2, AT1G49490, MUM2, EXPB1, GATL3, AT2G25300, XTH8, FLA9, BGAL7, COB, LGT8, AT4G00300, AT1G09580, XTH19, FLA10, AGP17, AT5G64120,
CAD5, GUT1, MEE25, AT5G19890, AT4G33910, LRX1, AT4G18670, CHIA, OMT1, LAC17, AT4G22580, BGAL8, AT3G05910, PGSIP6, LAC10, PME44, AT5G25820, AT4G16745, CAD2, AT1G44970, FLA14, C4H, GUT2, GAUT13, XTH32,
EXPA8, AT4G19410, OMTF3, CEV1, EXPA16, RCI3, COBL1, AT5G44530, XEG113, FRA8, FLA2, GAUT7, AT3G07320, AGP19, AT5G64100, GAE4, AT3G28480, CESA10, ChiC, PARVUS, GME, AT5G48900, AUD1, MUM4, IRX6,
AT5G39580, AT5G51890, XTH14, HCT, BG_PPAP, AT5G62620, AT5G63380, AT3G43270, ATSBT5.2, GAE3, AGP31, PME5, PDE329, AT5G41460
